Pathway figure: Network diagram of the p53 signalling pathway
Paper: Explaining oscillations and variability in the p53-Mdm2 system. Carole J Proctor, et al. BMC Syst Biol. 2008;2:75-75. PMC2553322, F1
Possible Homo sapiens genes, matched automatically to the figure's text: TP53, ATM, CDKN2A, MDM2

Caption: Network diagram of the p53 signalling pathway. Adapted from the KEGG signalling pathway [].
